Model for regulation of the TrkAI and KdpFABC systems
A Novel Regulatory Pathway for K+ Uptake in the Legume Symbiont Azorhizobium caulinodans in Which TrkJ Represses the kdpFABC Operon at High Extracellular K+ Concentrations. Lowela Siarot, et al. Appl Environ Microbiol. 2017 Oct 1;83(19):e01197-17. PMC5601337, F8

Model for regulation of the TrkAI and KdpFABC systems. The findings of this study strongly suggest that the TrkAI system is unable to function in the symbiotic state and that kdpFABC expression is repressed by high extracellular K+ concentrations via TrkJ. The details are described in the Discussion section in the main text.
